kinE-ogt
Bacillus subtilis 168, DBTBS 4.1

Genes
Genes Synonyms Direction Genome position Function COG ID
kinE ykrQ + 1419213..1421429 COG0642T
ogt dat + 1421426..1421923 COG0350L

Operon evidence: Northern blotting (0.8 kb monocistronic ogt transcript); genome analysis
Reference: Morohoshi F, et al. (1989)

Promoters

Binding factor Regulation Location Absolute position Binding seq.(cis-element) Experimental evidence
SigA Promoter -48:+11 1421278..1421336 GGGGAACTGGACTTGGGCTTATGGTAAGCTATAAAATTATTGAAGAACATCAAGGCGAG Morohoshi F, et al. (1989): PE

Terminator

Terminator sequence Absolute position Position from stop codon Free energy [kcal/mol] Downstream of
TTAACAAAAAGAAACAAAAAAACCGCTGACTCGGCTCCAAATGAGCAAAGTCCAGCGGTTTTTTAATGCACCT
                      >>>>>>>>>>>>>>>     <<<<<<<<<<<<<<<<
1422132..1422167
209..244
-21.2
ogt
